# [Dinitrogen reductase]
KEGG compound C03315
Also called: [Dinitrogen reductase]-L-arginine

## Properties
- Formula: C7H13N5O2R2

## Reactions
- ADP-D-ribosyl-[dinitrogen reductase] + H2O <=> [Dinitrogen reductase] + ADP-ribose (R03446, EC 3.2.2.24)
- NAD+ + [Dinitrogen reductase] <=> Nicotinamide + ADP-D-ribosyl-[dinitrogen reductase] (R03447, EC 2.4.2.37)

## Comment
- Generic compound in reaction hierarchy
- Dinitrogen reductase (ec 1.18.6.1) is inactivated by ADP-ribosylation.
- See inactive form

## Cross-references
- PubChem: 6168
